Lipopolysaccharides (part 46 of 46)
Homo sapiens, Comparative Toxicogenomics Database, MeSH D008070

- Lipopolysaccharides affects protein import into nucleus, in THP-1 Cells (PMID 32244040)
- [Lipopolysaccharides affects protein import into nucleus] which results in increased import of RELA protein, in THP-1 Cells (PMID 32244040)
- [Lipopolysaccharides co-treated with Adenosine Triphosphate] affects protein import into nucleus, in THP-1 Cells, Macrophages (PMID 34217685)
- [[Lipopolysaccharides co-treated with Adenosine Triphosphate] affects protein import into nucleus] which results in increased import of NFE2L2 protein, in THP-1 Cells, Macrophages (PMID 34217685)
- [[Lipopolysaccharides co-treated with Adenosine Triphosphate] affects protein import into nucleus] which results in increased import of RELA protein, in THP-1 Cells, Macrophages (PMID 34217685)
- Luteolin promotes the reaction [[[Lipopolysaccharides co-treated with Adenosine Triphosphate] affects protein import into nucleus] which results in increased import of NFE2L2 protein], in THP-1 Cells, Macrophages (PMID 34217685)
- Luteolin promotes the reaction [[[Lipopolysaccharides co-treated with Adenosine Triphosphate] affects protein import into nucleus] which results in increased import of RELA protein], in THP-1 Cells, Macrophages (PMID 34217685)
- kaempferol inhibits the reaction [Lipopolysaccharides results in increased protein K63-linked ubiquitination], in Lung (PMID 30769083)
- Lipopolysaccharides results in increased protein K63-linked ubiquitination, in Lung (PMID 30769083)
- 2,5-dimethyl-4-benzoquinone inhibits the reaction [Lipopolysaccharides results in increased protein lipidation involved in autophagosome assembly], in Hepatic Stellate Cells, Cell Line, Transformed (PMID 31935363)
- 2-tert-butyl-4-quinone inhibits the reaction [Lipopolysaccharides results in increased protein lipidation involved in autophagosome assembly], in Hepatic Stellate Cells, Cell Line, Transformed (PMID 31935363)
- Lipopolysaccharides results in increased protein lipidation involved in autophagosome assembly, in Hepatic Stellate Cells, Cell Line, Transformed (PMID 31935363)
- phenylbenzoquinone inhibits the reaction [Lipopolysaccharides results in increased protein lipidation involved in autophagosome assembly], in Hepatic Stellate Cells, Cell Line, Transformed (PMID 31935363)
- thymoquinone inhibits the reaction [Lipopolysaccharides results in increased protein lipidation involved in autophagosome assembly], in Hepatic Stellate Cells, Cell Line, Transformed (PMID 31935363)
- Dronabinol inhibits the reaction [[Lipopolysaccharides affects protein localization to cell surface] which affects the localization of TSPO protein], in Leukocytes, Mononuclear, Cells, Cultured (PMID 33205494)
- Lipopolysaccharides affects protein localization to cell surface, in Leukocytes, Mononuclear, Cells, Cultured (PMID 33205494)
- [Lipopolysaccharides affects protein localization to cell surface] which affects the localization of TSPO protein, in Leukocytes, Mononuclear, Cells, Cultured (PMID 33205494)
- [Glucosamine co-treated with Lipopolysaccharides] results in increased protein O-linked glycosylation, in HCT116 Cells (PMID 38437956)
- Lipopolysaccharides results in increased protein O-linked glycosylation, in HCT116 Cells (PMID 38437956)
- Resveratrol inhibits the reaction [Lipopolysaccharides results in increased protein O-linked glycosylation], in HCT116 Cells (PMID 38437956)
- Acetylcysteine inhibits the reaction [[Cadmium Chloride co-treated with Lipopolysaccharides] results in increased pyroptosis], in Human Umbilical Vein Endothelial Cells (PMID 26809137)
- [Cadmium Chloride co-treated with Lipopolysaccharides] results in increased pyroptosis, in Human Umbilical Vein Endothelial Cells, Mitochondria (PMID 26809137)
- [Disulfiram co-treated with Glycyrrhizic Acid] inhibits the reaction [[Lipopolysaccharides co-treated with Adenosine Triphosphate] results in increased pyroptosis], in Chondrocytes, Cell Line (PMID 33579316)
- Disulfiram inhibits the reaction [[Lipopolysaccharides co-treated with Adenosine Triphosphate] results in increased pyroptosis], in Kidney Tubules, Proximal, Cell Line (PMID 33851234)
- Disulfiram inhibits the reaction [[Lipopolysaccharides co-treated with Nigericin] results in increased pyroptosis], in Monocytes, THP-1 Cells (PMID 32367036)
- [Lipopolysaccharides co-treated with Adenosine Triphosphate] results in increased pyroptosis, in Nasopharynx, Cell Line, Tumor (PMID 31993881)
- [Lipopolysaccharides co-treated with Adenosine Triphosphate] results in increased pyroptosis, in Kidney Tubules, Proximal, Cell Line (PMID 33851234)
- [Lipopolysaccharides co-treated with Adenosine Triphosphate] results in increased pyroptosis, in Chondrocytes, Cell Line (PMID 33579316)
- [Lipopolysaccharides co-treated with Nigericin] results in increased pyroptosis, in Monocytes, THP-1 Cells (PMID 32367036)
- Lipopolysaccharides results in increased pyroptosis, in Chondrocytes, Cell Line, Transformed (PMID 34791735)
- MitoTEMPO inhibits the reaction [[Cadmium Chloride co-treated with Lipopolysaccharides] results in increased pyroptosis], in Human Umbilical Vein Endothelial Cells (PMID 26809137)
- NLRP3 protein promotes the reaction [[Cadmium Chloride co-treated with Lipopolysaccharides] results in increased pyroptosis], in Human Umbilical Vein Endothelial Cells (PMID 26809137)
- NLRP3 protein promotes the reaction [Lipopolysaccharides results in increased pyroptosis], in Chondrocytes, Cell Line, Transformed (PMID 34791735)
- Quercetin inhibits the reaction [Lipopolysaccharides results in increased pyroptosis], in Chondrocytes, Cell Line, Transformed (PMID 34791735)
- Quercetin inhibits the reaction [NLRP3 protein promotes the reaction [Lipopolysaccharides results in increased pyroptosis]], in Chondrocytes, Cell Line, Transformed (PMID 34791735)
- tyrosyl-valyl-alanyl-aspartic acid fluoromethyl ketone analog inhibits the reaction [[Cadmium Chloride co-treated with Lipopolysaccharides] results in increased pyroptosis], in Human Umbilical Vein Endothelial Cells (PMID 26809137)
- Lipopolysaccharides results in increased reactive oxygen species biosynthetic process, in Gingiva, Fibroblasts (PMID 26497626)
- Lipopolysaccharides results in increased reactive oxygen species biosynthetic process, in Macrophages, Cell Line, Tumor (PMID 29217270)
- Plant Extracts inhibits the reaction [Lipopolysaccharides results in increased reactive oxygen species biosynthetic process], in Macrophages, Cell Line, Tumor (PMID 29217270)
- Resveratrol inhibits the reaction [Lipopolysaccharides results in increased reactive oxygen species biosynthetic process], in Gingiva, Fibroblasts (PMID 26497626)
- acetovanillone inhibits the reaction [Lipopolysaccharides results in increased reactive oxygen species metabolic process], in Dermis, Fibroblasts, Cell Line (PMID 24967690)
- Acetylcysteine inhibits the reaction [Acrolein promotes the reaction [[Lipopolysaccharides affects reactive oxygen species metabolic process] which results in increased abundance of Reactive Oxygen Species]], in Human Umbilical Vein Endothelial Cells, Intracellular Space (PMID 36055550)
- Acetylcysteine inhibits the reaction [Lipopolysaccharides promotes the reaction [[Acrolein affects reactive oxygen species metabolic process] which results in increased abundance of Reactive Oxygen Species]], in Human Umbilical Vein Endothelial Cells, Intracellular Space (PMID 36055550)
- Acetylcysteine inhibits the reaction [Lipopolysaccharides results in increased reactive oxygen species metabolic process], in Dermis, Fibroblasts, Cell Line (PMID 24967690)
- Acrolein promotes the reaction [[Lipopolysaccharides affects reactive oxygen species metabolic process] which results in increased abundance of Reactive Oxygen Species], in Human Umbilical Vein Endothelial Cells, Intracellular Space (PMID 36055550)
- Apigenin analog inhibits the reaction [Acrolein promotes the reaction [[Lipopolysaccharides affects reactive oxygen species metabolic process] which results in increased abundance of Reactive Oxygen Species]], in Human Umbilical Vein Endothelial Cells, Intracellular Space (PMID 36055550)
- Apigenin analog inhibits the reaction [Lipopolysaccharides promotes the reaction [[Acrolein affects reactive oxygen species metabolic process] which results in increased abundance of Reactive Oxygen Species]], in Human Umbilical Vein Endothelial Cells, Intracellular Space (PMID 36055550)
- Apigenin inhibits the reaction [Acrolein promotes the reaction [[Lipopolysaccharides affects reactive oxygen species metabolic process] which results in increased abundance of Reactive Oxygen Species]], in Human Umbilical Vein Endothelial Cells, Intracellular Space (PMID 36055550)
- Apigenin inhibits the reaction [Lipopolysaccharides promotes the reaction [[Acrolein affects reactive oxygen species metabolic process] which results in increased abundance of Reactive Oxygen Species]], in Human Umbilical Vein Endothelial Cells, Intracellular Space (PMID 36055550)
- chrysin inhibits the reaction [[Lipopolysaccharides affects reactive oxygen species metabolic process] which results in increased abundance of Reactive Oxygen Species], in THP-1 Cells, Microglia (PMID 34774662)
- ethyl 6-(N-(2-chloro-4-fluorophenyl)sulfamoyl)cyclohex-1-ene-1-carboxylate inhibits the reaction [RNF31 protein inhibits the reaction [TNFAIP3 protein inhibits the reaction [[Lipopolysaccharides affects reactive oxygen species metabolic process] which results in increased abundance of Reactive Oxygen Species]]], in Liver, Cell Line (PMID 34416243)
- eupafolin inhibits the reaction [Lipopolysaccharides results in increased reactive oxygen species metabolic process], in Dermis, Fibroblasts, Cell Line (PMID 24967690)
- fraxinellone inhibits the reaction [[Lipopolysaccharides co-treated with Adenosine Triphosphate] results in increased reactive oxygen species metabolic process], in Macrophages, Cell Line, Tumor (PMID 25448682)
- Lipopolysaccharides affects reactive oxygen species metabolic process, in Liver, Cell Line (PMID 34416243)
- Lipopolysaccharides affects reactive oxygen species metabolic process, in THP-1 Cells, Microglia (PMID 34774662)
- Lipopolysaccharides affects reactive oxygen species metabolic process, in Chondrocytes, Cell Line, Transformed (PMID 34791735)
- Lipopolysaccharides affects reactive oxygen species metabolic process, in Human Umbilical Vein Endothelial Cells, Intracellular Space (PMID 36055550)
- Lipopolysaccharides affects reactive oxygen species metabolic process, in Urinary Bladder, Epithelial Cells, Cell Line, Tumor (PMID 37702107)
- [Lipopolysaccharides affects reactive oxygen species metabolic process] which results in increased abundance of Reactive Oxygen Species, in Liver, Cell Line (PMID 34416243)
- [Lipopolysaccharides affects reactive oxygen species metabolic process] which results in increased abundance of Reactive Oxygen Species, in THP-1 Cells, Microglia (PMID 34774662)
- [Lipopolysaccharides affects reactive oxygen species metabolic process] which results in increased abundance of Reactive Oxygen Species, in Chondrocytes, Cell Line, Transformed (PMID 34791735)
- [Lipopolysaccharides affects reactive oxygen species metabolic process] which results in increased abundance of Reactive Oxygen Species, in Human Umbilical Vein Endothelial Cells, Intracellular Space (PMID 36055550)
- [Lipopolysaccharides affects reactive oxygen species metabolic process] which results in increased abundance of Reactive Oxygen Species, in Urinary Bladder, Epithelial Cells, Cell Line, Tumor, Intracellular Space (PMID 37702107)
- [Lipopolysaccharides analog co-treated with Tetradecanoylphorbol Acetate] results in increased reactive oxygen species metabolic process, in Monocytes, Cell Line (PMID 25446327)
- [Lipopolysaccharides co-treated with Adenosine Triphosphate] affects reactive oxygen species metabolic process, in THP-1 Cells, Macrophages, Intracellular Space (PMID 34217685)
- [Lipopolysaccharides co-treated with Adenosine Triphosphate] affects reactive oxygen species metabolic process, in THP-1 Cells, Macrophages, Mitochondria (PMID 34217685)
- [[Lipopolysaccharides co-treated with Adenosine Triphosphate] affects reactive oxygen species metabolic process] which results in increased abundance of Reactive Oxygen Species, in THP-1 Cells, Macrophages, Intracellular Space (PMID 34217685)
- [[Lipopolysaccharides co-treated with Adenosine Triphosphate] affects reactive oxygen species metabolic process] which results in increased abundance of Reactive Oxygen Species, in THP-1 Cells, Macrophages, Mitochondria (PMID 34217685)
- [[Lipopolysaccharides co-treated with Adenosine Triphosphate] affects reactive oxygen species metabolic process] which results in increased abundance of Reactive Oxygen Species, in Kidney, Cell Line (PMID 38135199)
- [Lipopolysaccharides co-treated with Adenosine Triphosphate] results in increased reactive oxygen species metabolic process, in Macrophages, Cell Line, Tumor (PMID 25448682)
- Lipopolysaccharides promotes the reaction [[Acrolein affects reactive oxygen species metabolic process] which results in increased abundance of Reactive Oxygen Species], in Human Umbilical Vein Endothelial Cells, Intracellular Space (PMID 36055550)
- Lipopolysaccharides results in increased reactive oxygen species metabolic process, in Lung, Epithelial Cells, Cell Line, Tumor (PMID 23363613)
- Lipopolysaccharides results in increased reactive oxygen species metabolic process, in Dermis, Fibroblasts, Cell Line (PMID 24967690)
- Lipopolysaccharides results in increased reactive oxygen species metabolic process, in Bronchi, Epithelial Cells, Cell Line (PMID 38229325)
- Lipopolysaccharides results in increased reactive oxygen species metabolic process, in Urinary Bladder, Epithelial Cells, Cell Line, Tumor (PMID 38009396)
- [Lipopolysaccharides results in increased reactive oxygen species metabolic process] which results in increased abundance of Reactive Oxygen Species, in Bronchi, Epithelial Cells, Cell Line (PMID 38229325)
- [Lipopolysaccharides results in increased reactive oxygen species metabolic process] which results in increased abundance of Reactive Oxygen Species, in Urinary Bladder, Epithelial Cells, Cell Line, Tumor (PMID 38009396)
- lixisenatide inhibits the reaction [[Lipopolysaccharides results in increased reactive oxygen species metabolic process] which results in increased abundance of Reactive Oxygen Species], in Bronchi, Epithelial Cells, Cell Line (PMID 38229325)
- Luteolin inhibits the reaction [[[Lipopolysaccharides co-treated with Adenosine Triphosphate] affects reactive oxygen species metabolic process] which results in increased abundance of Reactive Oxygen Species], in THP-1 Cells, Macrophages, Intracellular Space (PMID 34217685)
- Luteolin inhibits the reaction [[[Lipopolysaccharides co-treated with Adenosine Triphosphate] affects reactive oxygen species metabolic process] which results in increased abundance of Reactive Oxygen Species], in THP-1 Cells, Macrophages, Mitochondria (PMID 34217685)
- malvidin inhibits the reaction [[[Lipopolysaccharides co-treated with Adenosine Triphosphate] affects reactive oxygen species metabolic process] which results in increased abundance of Reactive Oxygen Species], in Kidney, Cell Line (PMID 38135199)
- Niacinamide promotes the reaction [Lipopolysaccharides results in increased reactive oxygen species metabolic process], in Lung, Epithelial Cells, Cell Line, Tumor (PMID 23363613)
- oxybutynin inhibits the reaction [[Lipopolysaccharides results in increased reactive oxygen species metabolic process] which results in increased abundance of Reactive Oxygen Species], in Urinary Bladder, Epithelial Cells, Cell Line, Tumor (PMID 38009396)
- Quercetin inhibits the reaction [[Lipopolysaccharides affects reactive oxygen species metabolic process] which results in increased abundance of Reactive Oxygen Species], in Chondrocytes, Cell Line, Transformed (PMID 34791735)
- Resveratrol inhibits the reaction [Lipopolysaccharides results in increased reactive oxygen species metabolic process], in Lung, Epithelial Cells, Cell Line, Tumor (PMID 23363613)
- RNF31 protein affects the reaction [[Lipopolysaccharides affects reactive oxygen species metabolic process] which results in increased abundance of Reactive Oxygen Species], in Liver, Cell Line (PMID 34416243)
- RNF31 protein inhibits the reaction [TNFAIP3 protein inhibits the reaction [[Lipopolysaccharides affects reactive oxygen species metabolic process] which results in increased abundance of Reactive Oxygen Species]], in Liver, Cell Line (PMID 34416243)
- RNF31 protein promotes the reaction [[Lipopolysaccharides affects reactive oxygen species metabolic process] which results in increased abundance of Reactive Oxygen Species], in Liver, Cell Line (PMID 34416243)
- TNFAIP3 protein affects the reaction [RNF31 protein affects the reaction [[Lipopolysaccharides affects reactive oxygen species metabolic process] which results in increased abundance of Reactive Oxygen Species]], in Liver, Cell Line (PMID 34416243)
- TNFAIP3 protein inhibits the reaction [[Lipopolysaccharides affects reactive oxygen species metabolic process] which results in increased abundance of Reactive Oxygen Species], in Liver, Cell Line (PMID 34416243)
- Tolterodine Tartrate inhibits the reaction [[Lipopolysaccharides affects reactive oxygen species metabolic process] which results in increased abundance of Reactive Oxygen Species], in Urinary Bladder, Epithelial Cells, Cell Line, Tumor, Intracellular Space (PMID 37702107)
- puerarin inhibits the reaction [Lipopolysaccharides results in increased regulation of cytolysis], in Gastric Mucosa, Cell Line, Transformed (PMID 35331853)
- Lipopolysaccharides results in increased regulation of endothelial tube morphogenesis, in Human Umbilical Vein Endothelial Cells (PMID 24863965)
- MIR146A affects the reaction [Lipopolysaccharides results in increased regulation of endothelial tube morphogenesis], in Human Umbilical Vein Endothelial Cells (PMID 24863965)
- alisol B 23-acetate inhibits the reaction [Lipopolysaccharides affects regulation of intestinal epithelial structure maintenance], in Caco-2 Cells (PMID 35774596)
- Lipopolysaccharides affects regulation of intestinal epithelial structure maintenance, in Caco-2 Cells (PMID 35774596)
- [Lipopolysaccharides affects the expression of CCL2] which affects regulation of macrophage derived foam cell differentiation, in Macrophages, Cell Line (PMID 24584901)
- imeglimin inhibits the reaction [Lipopolysaccharides affects regulation of mitochondrial membrane potential], in Macrophages, THP-1 Cells, Mitochondria, Mitochondrial Membranes (PMID 38677784)
- Lipopolysaccharides affects regulation of mitochondrial membrane potential, in Macrophages, THP-1 Cells, Mitochondria, Mitochondrial Membranes (PMID 38677784)
- [Lipopolysaccharides co-treated with Adenosine Triphosphate] affects regulation of mitochondrial membrane potential, in THP-1 Cells, Macrophages, Mitochondria (PMID 34217685)
- [Lipopolysaccharides co-treated with Adenosine Triphosphate] affects regulation of mitochondrial membrane potential, in Kidney, Cell Line (PMID 38135199)
- Luteolin inhibits the reaction [[Lipopolysaccharides co-treated with Adenosine Triphosphate] affects regulation of mitochondrial membrane potential], in THP-1 Cells, Macrophages, Mitochondria (PMID 34217685)
- malvidin inhibits the reaction [[Lipopolysaccharides co-treated with Adenosine Triphosphate] affects regulation of mitochondrial membrane potential], in Kidney, Cell Line (PMID 38135199)
- [Adenosine Triphosphate co-treated with Lipopolysaccharides] affects regulation of p38MAPK cascade, in Macrophages, Cell Line (PMID 24149798)
- Resveratrol inhibits the reaction [[Adenosine Triphosphate co-treated with Lipopolysaccharides] affects regulation of p38MAPK cascade], in Macrophages, Cell Line (PMID 24149798)
- [Lipopolysaccharides co-treated with Nicotine] affects regulation of reactive oxygen species metabolic process, in Gingiva, Fibroblasts, Cell Line (PMID 23199342)
- Resveratrol inhibits the reaction [[Lipopolysaccharides co-treated with Nicotine] affects regulation of reactive oxygen species metabolic process], in Gingiva, Fibroblasts, Cell Line (PMID 23199342)
- SIRT1 protein inhibits the reaction [[Lipopolysaccharides co-treated with Nicotine] affects regulation of reactive oxygen species metabolic process], in Gingiva, Fibroblasts, Cell Line (PMID 23199342)
- EPO protein inhibits the reaction [Lipopolysaccharides results in increased release of cytochrome c from mitochondria], in Kidney Cortex, Mitochondria (PMID 24561306)
- Cilostazol inhibits the reaction [Lipopolysaccharides results in increased response to oxidative stress], in Human Umbilical Vein Endothelial Cells (PMID 16822680)
- Cilostazol promotes the reaction [Probucol inhibits the reaction [Lipopolysaccharides results in increased response to oxidative stress]], in Coronary Vessels, Endothelial Cells, Cell Line (PMID 19967051)
- Lipopolysaccharides results in increased response to oxidative stress, in Human Umbilical Vein Endothelial Cells (PMID 16822680)
- Lipopolysaccharides results in increased response to oxidative stress, in Coronary Vessels, Endothelial Cells, Cell Line (PMID 19967051)
- Probucol inhibits the reaction [Lipopolysaccharides results in increased response to oxidative stress], in Coronary Vessels, Endothelial Cells, Cell Line (PMID 19967051)
- [Lipopolysaccharides results in increased activity of RELA protein] which results in increased sequence-specific DNA binding, in THP-1 Cells (PMID 36849798)
- [Lipopolysaccharides results in increased activity of RELB protein] which results in increased sequence-specific DNA binding, in THP-1 Cells (PMID 36849798)
- Sodium Benzoate inhibits the reaction [[Lipopolysaccharides results in increased activity of RELA protein] which results in increased sequence-specific DNA binding], in THP-1 Cells (PMID 36849798)
- Sodium Benzoate inhibits the reaction [[Lipopolysaccharides results in increased activity of RELB protein] which results in increased sequence-specific DNA binding], in THP-1 Cells (PMID 36849798)
- alpha-cyano-(3,4-dihydroxy)-N-benzylcinnamide promotes the reaction [daphnetin inhibits the reaction [Lipopolysaccharides results in increased superoxide dismutase activity]], in Caco-2 Cells (PMID 37209277)
- catalpol inhibits the reaction [Lipopolysaccharides results in decreased superoxide dismutase activity], in Kidney Tubules, Proximal, Cell Line, Transformed (PMID 37436358)
- daphnetin inhibits the reaction [Lipopolysaccharides results in increased superoxide dismutase activity], in Caco-2 Cells (PMID 37209277)
- Lipopolysaccharides results in decreased superoxide dismutase activity, in Kidney Tubules, Proximal, Cell Line, Transformed (PMID 37436358)
- Lipopolysaccharides results in decreased superoxide dismutase activity, in Bronchi, Epithelial Cells, Cell Line (PMID 38229325)
- Lipopolysaccharides results in increased superoxide dismutase activity, in Caco-2 Cells (PMID 37209277)
- lixisenatide inhibits the reaction [Lipopolysaccharides results in decreased superoxide dismutase activity], in Bronchi, Epithelial Cells, Cell Line (PMID 38229325)
- REG3A protein inhibits the reaction [daphnetin inhibits the reaction [Lipopolysaccharides results in increased superoxide dismutase activity]], in Caco-2 Cells (PMID 37209277)
- SIRT1 protein affects the reaction [catalpol inhibits the reaction [Lipopolysaccharides results in decreased superoxide dismutase activity]], in Kidney Tubules, Proximal, Cell Line, Transformed (PMID 37436358)
- Quercetin inhibits the reaction [Lipopolysaccharides results in increased superoxide metabolic process], in Neutrophils (PMID 16389571)
- Lipopolysaccharides results in increased T cell activation, in Bone Marrow, Dendritic Cells, Cells, Cultured (PMID 35781746)
- MIR146A mRNA affects the reaction [Lipopolysaccharides results in increased T cell activation], in Bone Marrow, Dendritic Cells, Cells, Cultured (PMID 35781746)
- [IFNG protein co-treated with Lipopolysaccharides] results in decreased wound healing, spreading of cells, in A549 Cells (PMID 36277599)
- [Lipopolysaccharides co-treated with Adenosine Triphosphate] promotes the reaction [Nicotine results in increased wound healing, spreading of cells], in Lung, Cell Line, Tumor (PMID 35131329)
- [Lipopolysaccharides co-treated with Adenosine Triphosphate] promotes the reaction [Nicotine results in increased wound healing, spreading of cells], in A549 Cells (PMID 35131329)
- [Lipopolysaccharides co-treated with Adenosine Triphosphate] results in increased wound healing, spreading of cells, in Lung, Cell Line, Tumor (PMID 35131329)
- [Lipopolysaccharides co-treated with Adenosine Triphosphate] results in increased wound healing, spreading of cells, in A549 Cells (PMID 35131329)
- Nicotine promotes the reaction [[Lipopolysaccharides co-treated with Adenosine Triphosphate] results in increased wound healing, spreading of cells], in Lung, Cell Line, Tumor (PMID 35131329)
- Nicotine promotes the reaction [[Lipopolysaccharides co-treated with Adenosine Triphosphate] results in increased wound healing, spreading of cells], in A549 Cells (PMID 35131329)
- Lipopolysaccharides promotes the reaction [[sodium arsenite results in increased export of FluoZin-3] which results in decreased zinc ion import across plasma membrane], in THP-1 Cells (PMID 30635848)
- Lipopolysaccharides promotes the reaction [Zinc deficiency promotes the reaction [[sodium arsenite results in increased export of FluoZin-3] which results in decreased zinc ion import across plasma membrane]], in THP-1 Cells (PMID 30635848)
- Lipopolysaccharides promotes the reaction [[Zinc Sulfate deficiency results in increased export of FluoZin-3] which results in decreased zinc ion import across plasma membrane], in THP-1 Cells (PMID 30635848)
- [Lipopolysaccharides results in increased export of FluoZin-3] which results in decreased zinc ion import across plasma membrane, in THP-1 Cells (PMID 30635848)
